Carbohydrates in an unnamed organism (part 2 of 2)
Subsystem of iBsu1103 (BioModels MODEL2408030002), a genome-scale metabolic model of an unnamed organism. It holds 278 reactions and 220 genes.

- H2O_H2O + Lactose_C12H22O11 <-> D Glucose + D Galactose in the cytosol. Lactose galactohydrolase (EC 3.2.1.108), encoded by (MUY_04424) or (MUY_01447).
- H2O_H2O + Raffinose_C18H32O16 <-> Sucrose_C12H22O11 + D Galactose in the cytosol. Raffinose galactohydrolase (EC 3.2.1.22), encoded by MUY_01193.
- H2O_H2O + D_Gal_alpha 1_6D_Gal alpha 1_>6D_Glucose_C18H32O16 <-> D Galactose + Melibiose_C12H22O11 in the cytosol. rxn03838 (EC 3.2.1.22), encoded by MUY_01193.
- H2O_H2O + Melibiose_C12H22O11 <-> D Glucose + D Galactose in the cytosol. alpha-D-Glucoside glucohydrolase (EC 3.2.1.20), encoded by MUY_01193.
- H2O_H2O + Stachyose_C24H42O21 <-> D Galactose + Raffinose_C18H32O16 in the cytosol. a-galactosidase (stachyose) (EC 3.2.1.22), encoded by MUY_01193.
- H2O_H2O + Isomaltose_C12H22O11 <-> 2 D Glucose in the cytosol. Isomaltose 6-alpha-D-glucanohydrolase (EC 3.2.1.10), encoded by MUY_00707.
- H2O_H2O + alpha Methyl D glucoside <-> D Glucose + Methanol_CH4O in the cytosol. beta-glucosidase (methyl-alpha-D-glucoside) (EC 3.2.1.21), encoded by MUY_00362.
- H2O_H2O + Sucrose_C12H22O11 <-> D Glucose + D Fructose in the cytosol. alpha-D-Glucoside glucohydrolase (EC 3.2.1.20), encoded by MUY_03430.
- H2O_H2O + Stachyose_C24H42O21 <-> D_Gal_alpha 1_6D_Gal alpha 1_>6D_Glucose_C18H32O16 + D Fructose in the cytosol. a_galactosidase (stachyose), no gene assigned.
- H2O_H2O + Cellobiose_C12H22O11 <-> 2 D Glucose in the cytosol. 1,4-beta-D-Glucan glucohydrolase (EC 3.2.1.74), encoded by (MUY_00362) or (MUY_02628).
- Orthophosphate_HO4P + H+_H + Maltose_C12H22O11 <-> D Glucose + beta D Glucose 1 phosphate in the cytosol. Maltose:orthophosphate 1-beta-D-glucosyltransferase (EC 2.4.1.8), encoded by MUY_00706.
- H2O_H2O + beta Methylglucoside <-> D Glucose + Methanol_CH4O in the cytosol. beta-glucosidase (EC 3.2.1.21), encoded by MUY_00362.
- H2O_H2O + Maltose_C12H22O11 <-> 2 D Glucose in the cytosol. alpha-D-Glucoside glucohydrolase (EC 3.2.1.20), encoded by MUY_03430.
- H2O_H2O + alpha,alpha' Trehalose 6 phosphate <-> D Glucose + D Glucose 6 phosphate in the cytosol. alpha,alpha-Trehalose-6-phosphate phosphoglucohydrolase (EC 3.2.1.93), encoded by MUY_00839.
- H2O_H2O + 6 Phospho beta D glucosyl (1,4) D glucose <-> D Glucose + D Glucose 6 phosphate in the cytosol. 6-Phospho-beta-D-glucosyl-(1,4)-D-gluxose glucohydrolase (EC 3.2.1.86), encoded by (MUY_04235) or (MUY_04360).
- H2O_H2O + Maltotriose_C18H32O16 <-> D Glucose + Maltose_C12H22O11 in the cytosol. Maltodextrin glucosidase (maltotriose) (EC 2.4.1.8, 3.2.1.20), encoded by MUY_00707.
- NAD+_C21H26N7O14P2 + Methanol_CH4O <-> NADH_C21H27N7O14P2 + Formaldehyde_CH2O + H+_H in the cytosol. methanol:NAD+ oxidoreductase (EC 1.1.1.244), no gene assigned.
- NAD+_C21H26N7O14P2 + D Altronate <-> NADH_C21H27N7O14P2 + H+_H + D Tagaturonate in the cytosol. D-Altronate:NAD+ 3-oxidoreductase (EC 1.1.1.58), encoded by MUY_03643.
- H2O_H2O + NAD+_C21H26N7O14P2 + 4 Aminobutanal <-> NADH_C21H27N7O14P2 + 2 H+_H + 4 Aminobutanoate in the cytosol. 4-aminobutanal:NAD+ 1-oxidoreductase (EC 1.2.1.3), encoded by (MUY_00797) or (MUY_04150) or (MUY_02305).
- NAD+_C21H26N7O14P2 + 2 Dehydro 3 deoxy D gluconate <-> NADH_C21H27N7O14P2 + H+_H + (4S) 4,6 Dihydroxy 2,5 dioxohexanoate in the cytosol. 2-Dehydro-3-deoxy-D-gluconate:NAD+ 5-oxidoreductase (EC 1.1.1.125), encoded by MUY_03964.
- 5 Dehydro 4 deoxy D glucuronate <-> (4S) 4,6 Dihydroxy 2,5 dioxohexanoate in the cytosol. 5-Dehydro-4-deoxy-D-glucuronate ketol-isomerase (EC 5.3.1.17), encoded by MUY_03963.
- NADP+_C21H26N7O17P3 + beta D Glucose <-> NADPH_C21H27N7O17P3 + H+_H + D Glucono 1,5 lactone in the cytosol. beta-D-Glucose:NADP+ 1-oxoreductase (EC 1.1.1.47), encoded by (MUY_00313) or (MUY_02633).
- NADP+_C21H26N7O17P3 + sn Glycerol 3 phosphate <-> NADPH_C21H27N7O17P3 + H+_H + Glycerone phosphate in the cytosol. sn-Glycerol-3-phosphate:NADP+ 2-oxidoreductase (EC 1.1.1.94), encoded by MUY_02488.
- 6 Phospho 5 dehydro 2 deoxy D gluconate <-> Glycerone phosphate + 3 Oxopropanoate in the cytosol. 5-Dehydro-2-deoxy-D-glyconate-6-phosphate (EC 4.1.2.29), encoded by MUY_04388.
- D Glyceraldehyde 3 phosphate <-> Glycerone phosphate in the cytosol. D-Glyceraldehyde-3-phosphate ketol-isomerase (EC 5.3.1.1), encoded by (MUY_03797) or (MUY_04390).
- L Rhamnulose 1 phosphate <-> Glycerone phosphate + (S) Lactaldehyde in the cytosol. L-Rhamnulose-1-phosphate lactaldehyde-lyase (EC 4.1.2.19), encoded by MUY_03694.
- D Tagatose 1,6 bisphosphate <-> Glycerone phosphate + D Glyceraldehyde 3 phosphate in the cytosol. Tagatose bisphosphate aldolase (EC 4.1.2.40), encoded by MUY_03684.
- L Fuculose 1 phosphate <-> Glycerone phosphate + (S) Lactaldehyde in the cytosol. L fuculose 1 phosphate aldolase (EC 4.1.2.17), no gene assigned.
- D Tagatose 1,6 bisphosphate <-> Glycerone phosphate + D Glyceraldehyde 3 phosphate in the cytosol. D-Tagatose 1,6-bisphosphate triosephosphate lyase (EC 4.1.2.40), no gene assigned.
- 3 Oxopropanoate + CoA_C21H33N7O16P3S + NAD+_C21H26N7O14P2 -> CO2_CO2 + NADH_C21H27N7O14P2 + Acetyl CoA in the cytosol. 3_oxopropanoate:NAD(P)+ oxidoreductase (decarboxylating, CoA_acetylating) (EC 1.2.1.18), encoded by MUY_02140.
- Acetyl CoA + N Hydroxyarylamine -> CoA_C21H33N7O16P3S + N Acetoxyarylamine in the cytosol. Acetyl-CoA:N-hydroxyarylamine O-acetyltransferase (EC 2.3.1.118), encoded by MUY_03855.
- Orthophosphate_HO4P + H+_H + Propanoyl CoA <-> CoA_C21H33N7O16P3S + Propanoyl phosphate in the cytosol. acetyl-CoA:phosphate acetyltransferase (EC 2.3.1.8), encoded by MUY_04136.
- Acetaldehyde_C2H4O + CoA_C21H33N7O16P3S + NAD+_C21H26N7O14P2 <-> Acetyl CoA + NADH_C21H27N7O14P2 + H+_H in the cytosol. acetaldehyde:NAD+ oxidoreductase (CoA_acetylating) (EC 1.2.1.10), encoded by MUY_04438.
- Acetyl CoA + Formate_CHO2 <-> CoA_C21H33N7O16P3S + Pyruvate_C3H3O3 in the cytosol. acetyl_CoA:formate C_acetyltransferase (EC 2.3.1.54), encoded by MUY_02169.
- Propanal_C3H6O + CoA_C21H33N7O16P3S + NAD+_C21H26N7O14P2 + H2O_H2O -> HCO3 + NADH_C21H27N7O14P2 + Propanoyl CoA + H+_H in the cytosol. 2_methyl_3_oxopropanoate:NAD+ 3_oxidoreductase (CoA_propanoylating) (EC 1.2.1.27), encoded by MUY_02140.
- NAD+_C21H26N7O14P2 + (S) Lactate <-> NADH_C21H27N7O14P2 + Pyruvate_C3H3O3 + H+_H in the cytosol. (S)-Lactate:NAD+ oxidoreductase (EC 1.1.1.27), encoded by MUY_00340.
- H2O_H2O + NAD+_C21H26N7O14P2 + D Glyceraldehyde <-> NADH_C21H27N7O14P2 + 2 H+_H + D Glycerate in the cytosol. D-Glyceraldehyde:NAD+ oxidoreductase (EC 1.2.1.3), encoded by (MUY_00797) or (MUY_04150) or (MUY_02305).
- NAD+_C21H26N7O14P2 + Glycerol_C3H8O3 <-> NADH_C21H27N7O14P2 + H+_H + D Glyceraldehyde in the cytosol. Glycerol:NAD+ oxidoreductase (EC 1.1.1.1), encoded by (MUY_02132) or (MUY_01023).
- H2O_H2O + 5,10 Methenyltetrahydrofolate <-> H+_H + 10 Formyltetrahydrofolate in the cytosol. 5,10-Methenyltetrahydrofolate 5-hydrolase(decyclizing) (EC 3.5.4.9), encoded by MUY_02672.
- NAD+_C21H26N7O14P2 + Dihydrolipoamide_C8H17NOS2 <-> NADH_C21H27N7O14P2 + H+_H + Lipoamide_C8H15NOS2 in the cytosol. Dihydrolipoamide:NAD+ oxidoreductase (EC 1.8.1.4), encoded by (MUY_01683) or (MUY_02651).
- H2O_H2O + Chloroacetic acid <-> H+_H + Chloride_Cl + Glycolate_C2H3O3 in the cytosol. Chloroacetic acid halidohydrolase (EC 3.8.1.2), encoded by MUY_03186.
- Oxygen_O2 + Glycolate_C2H3O3 -> H2O2_H2O2 + Glyoxylate_C2HO3 in the cytosol. (S)-2-Hydroxy-acid:oxygen 2-oxidoreductase (EC 1.1.3.15), encoded by MUY_00303 and MUY_00302.
- 4 Hydroxy 2 oxoglutarate <-> Pyruvate_C3H3O3 + Glyoxylate_C2HO3 in the cytosol. 4-Hydroxy-2-oxoglutarate glyoxylate-lyase (EC 4.1.3.16), encoded by (MUY_03960) or (MUY_04217).
- Acetyl CoA + H2O_H2O + Glyoxylate_C2HO3 -> CoA_C21H33N7O16P3S + (S) Malate + H+_H in the cytosol. acetyl_CoA:glyoxylate C_acetyltransferase (thioester_hydrolysing, carboxymethyl_forming) (EC 2.3.3.9), encoded by MUY_04353.
- 2 Oxobutanoate + CoA_C21H33N7O16P3S -> Formate_CHO2 + Propanoyl CoA in the cytosol. 2 Oxobutanoate formate lyase (EC 2.3.1.54), encoded by MUY_02169.
- H2O_H2O + N Formyl L glutamate <-> L Glutamate + Formate_CHO2 in the cytosol. N-Formyl-L-glutamate amidohydrolase (EC 3.5.1.68), encoded by (MUY_01677) or (MUY_01803).
- H2O_H2O + N Formyl L aspartate <-> L Aspartate + Formate_CHO2 in the cytosol. N-Formyl-L-aspartate amidohydrolase (EC 3.5.1.8), encoded by (MUY_01677) or (MUY_01803).
- H2O_H2O + N Formyl L methionine <-> Formate_CHO2 + L Methionine in the cytosol. N-Formyl-L-methionine amidohydrolase (EC 3.5.1.31), encoded by (MUY_01803) or (MUY_01677).
- NAD+_C21H26N7O14P2 + Formate_CHO2 -> NADH_C21H27N7O14P2 + CO2_CO2 in the cytosol. Formate:NAD+ oxidoreductase (EC 1.2.1.2), encoded by MUY_04050.
- NAD+_C21H26N7O14P2 + D_Sorbitol 6_phosphate_C6H15O9P <-> D fructose 6 phosphate + NADH_C21H27N7O14P2 + H+_H in the cytosol. D_sorbitol_6_phosphate:NAD+ 2_oxidoreductase (EC 1.1.1.140), encoded by MUY_03998.
- L Glutamine + D fructose 6 phosphate <-> L Glutamate + D Glucosamine 6 phosphate in the cytosol. L-Glutamine:D-fructose-6-phosphate aminotransferase (hexose (EC 2.6.1.16), encoded by MUY_00186.
- H2O_H2O + D Glucosamine 6 phosphate -> NH3_H4N + D fructose 6 phosphate in the cytosol. D-Glucosamine-6-phosphate ketol-isomerase(deaminating) (EC 3.5.99.6), encoded by MUY_00769.
- D fructose 6 phosphate + D Erythrose 4 phosphate -> D Glyceraldehyde 3 phosphate + Sedoheptulose 7 phosphate in the cytosol. Sedoheptulose-7-phosphate:D-glyceraldehyde-3-phosphate (EC 2.2.1.2), encoded by MUY_04094.
- D Mannose 6 phosphate <-> D fructose 6 phosphate in the cytosol. D-Mannose-6-phosphate ketol-isomerase (EC 5.3.1.8), encoded by (MUY_02144) or (MUY_03955).
- beta D Glucose 6 phosphate <-> D fructose 6 phosphate in the cytosol. beta-D-Glucose 6-phosphate ketol-isomerase (EC 5.3.1.9), encoded by MUY_03443.
- Allulose 6 phosphate <-> D fructose 6 phosphate in the cytosol. Allulose 6 phosphate epimerase, no gene assigned.
- L Glutamate + NADP+_C21H26N7O17P3 + H2O_H2O <-> 2 Oxoglutarate + NADPH_C21H27N7O17P3 + H+_H + NH3_H4N in the cytosol. glutamate dehydrogenase (NADP+) (EC 1.4.1.4), encoded by MUY_03104.
- 2 Oxoglutarate + Thiamin diphosphate + H+_H -> CO2_CO2 + 3 Carboxy 1 hydroxypropyl ThPP in the cytosol. 2-Oxoglutarate:Thiamin diphosphate 2-oxidoreductase(decarboxylating (EC 1.2.4.2), encoded by MUY_02317.
- Lipoamide_C8H15NOS2 + 3 Carboxy 1 hydroxypropyl ThPP <-> Thiamin diphosphate + S Succinyldihydrolipoamide in the cytosol. 3-Carboxy-1-hydroxypropyl-ThPP:lipoamde (EC 1.2.4.2), encoded by MUY_02317.
- 4 phospho hydroxy L threonine + NAD+_C21H26N7O14P2 <-> 2 Amino 3 oxo 4 phosphonooxybutyrate + NADH_C21H27N7O14P2 + H+_H in the cytosol. 4_hydroxythreonine_4_phosphate dehydrogenase (EC 1.1.1.262), encoded by MUY_03834.
- 0.5 Oxygen_O2 + Orthophosphate_HO4P + 2 H+_H + 2 Oxobutanoate -> H2O_H2O + CO2_CO2 + Propanoyl phosphate in the cytosol. rxn00734, no gene assigned.
- (2S,3R) 3 Hydroxybutane 1,2,3 tricarboxylate <-> H2O_H2O + (Z) But 2 ene 1,2,3 tricarboxylate in the cytosol. (2S,3R)-3-Hydroxybutane-1,2,3-tricarboxylate hydro-lyase (EC 4.2.1.99), encoded by MUY_02076.
- 2 Methylcitrate <-> H2O_H2O + (Z) But 2 ene 1,2,3 tricarboxylate in the cytosol. 2-Hydroxybutane-1,2,3-tricarboxylate hydro-lyase (EC 4.2.1.79), encoded by MUY_04244.
- H2O_H2O + 1D myo Inositol 3 phosphate -> Orthophosphate_HO4P + H+_H + myo Inositol in the cytosol. 1D-myo-Inositol 3-phosphate phosphahydrolase (EC 3.1.3.25), encoded by MUY_01692.
- H2O_H2O + NAD+_C21H26N7O14P2 + Phenylacetaldehyde_C8H8O <-> NADH_C21H27N7O14P2 + Phenyl acetate + H+_H in the cytosol. aldehyde dehydrogenase phenylacetaldehyde NAD (EC 1.2.1.39), encoded by MUY_02305.
- NAD+_C21H26N7O14P2 + Galactitol 1 phosphate <-> NADH_C21H27N7O14P2 + H+_H + D Tagatose 6 phosphate in the cytosol. Galactitol-1-phosphate:NAD oxidoreductase (EC 1.1.1.251), no gene assigned.
- H2O_H2O + 2 H+_H + ( ) Ureidoglycolate -> CO2_CO2 + 2 NH3_H4N + Glyoxylate_C2HO3 in the cytosol. Ureidoglycolate amidohydrolase (decarboxylating) (EC 3.5.3.19), no gene assigned.
- 2 Oxobutanoate + Hydrogen sulfide + NH3_H4N -> H2O_H2O + L Homocysteine in the cytosol. L-homocysteine hydrogen-sulfide-lyase (EC 4.4.1.2), no gene assigned.
- 2 Phospho D glycerate <-> H2O_H2O + Phosphoenolpyruvate_C3H3O6P in the cytosol. 2-Phospho-D-glycerate hydro-lyase (EC 4.2.1.11), encoded by MUY_03795.
- H2O_H2O + Inositol 1 phosphate -> Orthophosphate_HO4P + H+_H + myo Inositol in the cytosol. myo-Inositol 1-phosphate phosphahydrolase (EC 3.1.3.25), encoded by MUY_01692.
- Orthophosphate_HO4P + Nicotinate D ribonucleoside <-> Nicotinate_C6H4NO2 + alpha D Ribose 1 phosphate in the cytosol. Nicotinate D-ribonucleoside:orthophosphate ribosyltransferase (EC 2.4.2.1), encoded by (MUY_02564) or (MUY_02342).
- Xanthine_C5H4N4O2 + alpha D Ribose 1 phosphate -> Orthophosphate_HO4P + H+_H + Xanthosine_C10H12N4O6 in the cytosol. Xanthosine:orthophosphate ribosyltransferase (EC 2.4.2.1), encoded by (MUY_02564) or (MUY_02342).
- branching glycogen + Orthophosphate_HO4P -> D Glucose 1 phosphate in the cytosol. glycogen_phosphorylase (EC 2.4.1.1), encoded by MUY_00901.
- alpha D Ribose 1 phosphate <-> D Ribose 5 phosphate in the cytosol. D-Ribose 1,5-phosphomutase (EC 5.4.2.2), encoded by MUY_02565.
- alpha D Ribose 1 phosphate <-> D Ribose 5 phosphate in the cytosol. 2_Deoxy_D_ribose 1_phosphate 1,5_phosphomutase (EC 5.4.2.7), encoded by MUY_02565.
- H2O_H2O + sn glycero 3 Phosphoethanolamine <-> sn Glycerol 3 phosphate + Ethanolamine_C2H8NO in the cytosol. sn-Glycero-3-phosphoethanolamine glycerophosphohydrolase (EC 3.1.4.2), encoded by (MUY_01069) or (MUY_04400) or (MUY_02658).
- H2O_H2O + Glycerophosphoglycerol_C6H14O8P <-> sn Glycerol 3 phosphate + Glycerol_C3H8O3 in the cytosol. Glycerophosphodiester phosphodiesterase (Glycerophosphoglycerol) (EC 3.1.4.46), encoded by (MUY_04400) or (MUY_01069) or (MUY_02658).
- FAD_C27H31N9O15P2 + sn Glycerol 3 phosphate -> Glycerone phosphate + FADH2_C27H33N9O15P2 in the cytosol. sn-Glycerol-3-phosphate:(acceptor) 2-oxidoreductase (EC 1.1.99.5), encoded by MUY_01027.
- FAD_C27H31N9O15P2 + Succinate_C4H4O4 <-> Fumarate_C4H2O4 + FADH2_C27H33N9O15P2 in the cytosol. Succinate:(acceptor) oxidoreductase (EC 1.3.99.1), encoded by MUY_03130 and MUY_03131 and MUY_03132.
- (S) Malate <-> H2O_H2O + Fumarate_C4H2O4 in the cytosol. (S)-Malate hydro-lyase (EC 4.2.1.2), encoded by MUY_03613.
- 2 H2O_H2O + alpha L Arabinan <-> 3 L Arabinose in the cytosol. alpha-N-arabinofuranosidase (EC 3.2.1.55), encoded by MUY_03164.
- L Arabinose <-> L Ribulose in the cytosol. L-Arabinose ketol-isomerase (EC 5.3.1.4), encoded by MUY_03171.
- H2O_H2O + (R) S Lactoylglutathione -> Glutathione_C10H16N3O6S + H+_H + (R) Lactate in the cytosol. S-(2-Hydroxyacyl)glutathione hydrolase (EC 3.1.2.6), encoded by MUY_02725.
- (R) S Lactoylglutathione <-> Glutathione_C10H16N3O6S + Methylglyoxal_C3H4O2 in the cytosol. (R)-S-Lactoylglutathione methylglyoxal-lyase (isomerizing) (EC 4.4.1.5), encoded by (MUY_04206) or (MUY_01370).
- H2O_H2O + D Fructose 1,6 bisphosphate -> Orthophosphate_HO4P + D fructose 6 phosphate in the cytosol. D-Fructose-1,6-bisphosphate 1-phosphohydrolase (EC 3.1.3.11), encoded by MUY_04092.
- H2O_H2O + myo Inositol 4 phosphate -> Orthophosphate_HO4P + H+_H + myo Inositol in the cytosol. myo-Inositol 4-phosphate phosphahydrolase (EC 3.1.3.25), encoded by MUY_01692.
- Citrate_C6H5O7 <-> H2O_H2O + cis Aconitate in the cytosol. citrate hydro-lyase (EC 4.2.1.3), encoded by MUY_02076.
- Isocitrate_C6H5O7 <-> H2O_H2O + cis Aconitate in the cytosol. isocitrate hydro-lyase (EC 4.2.1.3), encoded by MUY_02076.
- H2O_H2O + Oxaloacetate_C4H2O5 + Propanoyl CoA -> CoA_C21H33N7O16P3S + H+_H + 2 Methylcitrate in the cytosol. 2-Methylcitrate oxaloacetate-lyase (EC 2.3.3.5), encoded by MUY_04243.
- H2O_H2O + sn glycero 3 Phosphocholine <-> sn Glycerol 3 phosphate + Choline_C5H14NO in the cytosol. sn-Glycero-3-phosphocholine glycerophosphohydrolase (EC 3.1.4.2), encoded by (MUY_01069) or (MUY_04400) or (MUY_02658).
- H2O_H2O + ATP_C10H13N5O13P3 + Pyruvate_C3H3O3 -> Orthophosphate_HO4P + AMP_C10H13N5O7P + Phosphoenolpyruvate_C3H3O6P + H+_H in the cytosol. ATP:pyruvate,water phosphotransferase (EC 2.7.9.2), encoded by MUY_02212.
- Phosphoenolpyruvate_C3H3O6P [cytosol] + Galactitol_C6H14O6 [extracellular] <-> Pyruvate_C3H3O3 [cytosol] + Galactitol 1 phosphate [cytosol]. Galactitol transport via PEP:Pyr PTS, no gene assigned.
- Pyruvate_C3H3O3 + L Serine <-> L Alanine + Hydroxypyruvate_C3H3O4 in the cytosol. L-Serine:pyruvate aminotransferase (EC 2.6.1.51), encoded by MUY_03556.
- Phosphoenolpyruvate_C3H3O6P + D Sorbitol <-> D_Sorbitol 6_phosphate_C6H15O9P + Pyruvate_C3H3O3 in the cytosol. D sorbitol transport via PEPPyr PTS periplasm (EC 2.7.1.69), no gene assigned.
- 2 Oxobutanoate + Pyruvate_C3H3O3 -> 2 Aceto 2 hydroxybutanoate + CO2_CO2 in the cytosol. pyruvate:2-oxobutanoate acetaldehydetransferase (EC 2.2.1.6), encoded by MUY_03101 and MUY_03102.
- 5 H2O_H2O + Dextrin_C36H62O31 -> 6 D Glucose in the cytosol. Maltodextrin glucosidase (dextrin), encoded by MUY_00707.
- H2O_H2O + Acrylamide_C3H5NO -> NH3_H4N + Propenoate_C3H3O2 in the cytosol. AMID5 (EC 3.5.1.4), encoded by MUY_01519.
- 3' ketolactose + H2O_H2O -> beta D Glucose + 3 keto beta D galactose in the cytosol. beta_D_galactoside galactohydrolase (EC 3.2.1.23), encoded by MUY_00424.
- Sucrose_C12H22O11 + 6 kestotriose <-> 6,6 kestotriose + beta D Glucose in the cytosol. sucrose 6_fructosyltransferase (EC 2.4.1.10), encoded by MUY_03841.
- Lactose_C12H22O11 + H2O_H2O -> beta D Glucose + beta D Galactose in the cytosol. beta_D_galactoside galactohydrolase (EC 3.2.1.23), encoded by MUY_00424.
- 2 Aminomalonate semialdehyde + NAD+_C21H26N7O14P2 + H2O_H2O -> 2 aminomuconate + NADH_C21H27N7O14P2 + H+_H in the cytosol. 2_aminomuconate_6_semialdehyde:NAD+ 6_oxidoreductase (EC 1.2.1.32), encoded by MUY_04132.
- H2O_H2O + 5 Hydroxyisourate -> CO2_CO2 + (S)(+) Allantoin in the cytosol. rxn04133, no gene assigned.
- H2O_H2O + 5 Hydroxyisourate -> CO2_CO2 + (R)( ) Allantoin in the cytosol. rxn04132, no gene assigned.
- H2O_H2O + Uridine_C9H12N2O6 -> D Ribose + Uracil_C4H4N2O2 in the cytosol. Uridine_hydrolase (EC 3.2.2.8), no gene assigned.
- H2O_H2O + 2 Phosphoglycolate -> Orthophosphate_HO4P + H+_H + Glycolate_C2H3O3 in the cytosol. 2-Phosphoglycolate phosphohydrolase (EC 3.1.3.18), no gene assigned.
- H2O_H2O + Ethanolamine phosphate -> Orthophosphate_HO4P + NH3_H4N + H+_H + Acetaldehyde_C2H4O in the cytosol. Ethanolamine-phosphate phospho-lyase (deaminating) (EC 4.2.3.2), no gene assigned.
- (S) Lactate <-> Formate_CHO2 + Acetaldehyde_C2H4O in the cytosol. (S)-Lactate acetaldehyde-lyase (EC 4.1.2.36), no gene assigned.
- Adenosine_C10H13N5O4 + H2O_H2O -> Adenine_C5H5N5 + D Ribose in the cytosol. adenosine_hydrolase (EC 3.2.2.8), no gene assigned.
- N Acetyl D galactosamine 1 phosphate + H2O_H2O -> N Acetyl D galactosamine + Orthophosphate_HO4P in the cytosol. N acetyl D galactosamine 1 phosphatase periplasm (EC 3.1.3.10), no gene assigned.
- Butanal_C4H8O + H2O_H2O + NAD+_C21H26N7O14P2 -> Butanoic acid + 2 H+_H + NADH_C21H27N7O14P2 in the cytosol. aldehyde dehydrogenase butanal NAD, no gene assigned.
- Glycerol_C3H8O3 + NAD+_C21H26N7O14P2 -> Glycerone_C3H6O3 + H+_H + NADH_C21H27N7O14P2 in the cytosol. Glycerol_dehydrogenase (EC 1.1.1.6), encoded by MUY_00872.
- NADP+_C21H26N7O17P3 + 5,10 Methylenetetrahydrofolate <-> NADPH_C21H27N7O17P3 + 5,10 Methenyltetrahydrofolate in the cytosol. 5,10-methylenetetrahydrofolate:NADP+ oxidoreductase (EC 1.5.1.5), encoded by MUY_02672.
- NADPH_C21H27N7O17P3 + 3 Phospho D glyceroyl phosphate -> NADP+_C21H26N7O17P3 + Orthophosphate_HO4P + D Glyceraldehyde 3 phosphate in the cytosol. D-Glyceraldehyde-3-phosphate:NADP+ oxidoreductase(phosphorylating) (EC 1.2.1.12), encoded by MUY_03195.
- NADP+_C21H26N7O17P3 + Oxalosuccinate_C6H3O7 -> CO2_CO2 + 2 Oxoglutarate + NADPH_C21H27N7O17P3 in the cytosol. Oxalosuccinate:NADP+ oxidoreductase (decarboxylating) (EC 1.1.1.42), encoded by MUY_03205.
- NADP+_C21H26N7O17P3 + (S) Malate -> NADPH_C21H27N7O17P3 + CO2_CO2 + Pyruvate_C3H3O3 in the cytosol. (S)-Malate:NADP+ oxidoreductase(oxaloacetate-decarboxylating) (EC 1.1.1.38), encoded by MUY_03215.
- D Galacturonate <-> D Tagaturonate in the cytosol. D-Galacturonate ketol-isomerase (EC 5.3.1.12), encoded by MUY_03646.
- Sucrose_C12H22O11 + 1 kestotriose -> 1,6 kestotetraose + beta D Glucose in the cytosol. sucrose 6_fructosyltransferase (EC 2.4.1.10), encoded by MUY_03841.
- Sucrose_C12H22O11 + Sucrose_C12H22O11 -> 6 kestotriose + beta D Glucose in the cytosol. sucrose 6_fructosyltransferase (EC 2.4.1.10), encoded by MUY_03841.
- Sucrose_C12H22O11 <-> Palatinose_C12H22O11 in the cytosol. Sucrose glucosylmutase (EC 5.4.99.11), no gene assigned.
- beta D Glucose 6 phosphate -> D Glucose 6 phosphate in the cytosol. alpha-D-Glucose 6-phosphate ketol-isomerase (EC 5.1.3.15), encoded by MUY_03443.
- NAD+_C21H26N7O14P2 + ( ) Ureidoglycolate -> Oxalureate_C3H3N2O4 + NADH_C21H27N7O14P2 + H+_H in the cytosol. (S)_ureidoglycolate:NAD(P)+ oxidoreductase (EC 1.1.1.154), encoded by MUY_01177.
- D Ribulose 5 phosphate <-> D Xylulose 5 phosphate in the cytosol. D-Ribulose-5-phosphate 3-epimerase (EC 5.1.3.1), encoded by MUY_01810.
- L Ribulose 5 phosphate <-> D Xylulose 5 phosphate in the cytosol. L-ribulose-5-phosphate 4-epimerase (EC 5.1.3.4), encoded by MUY_03169.
- D Allose + ATP_C10H13N5O13P3 -> ADP_C10H13N5O10P2 + D Allose 6 phosphate + H+_H in the cytosol. Allose_kinase, no gene assigned.
- D Allose 6 phosphate <-> Allulose 6 phosphate in the cytosol. Allose 6 phosphate isomerase, encoded by MUY_04072.
- ATP_C10H13N5O13P3 + L fuculose -> ADP_C10H13N5O10P2 + L Fuculose 1 phosphate + H+_H in the cytosol. L_fuculokinase (EC 2.7.1.51), no gene assigned.
- Amylose_C30H52O26 <-> Glycogen_C30H52O26 in the cytosol. 1,4-alpha-glucan branching enzyme (EC 2.4.1.18), encoded by MUY_03385.
- Glycogen_C30H52O26 -> branching glycogen in the cytosol. 1 4 alpha glucan branching enzyme glycogen bglycogen (EC 2.4.1.18), encoded by MUY_03385.
- 2 Methylpropanoyl CoA <-> Butanoyl CoA in the cytosol. 2-Methylpropanoyl-CoA CoA-carbonylmutase (EC 5.4.99.13), no gene assigned.
- UDP glucose <-> UDP D galactose in the cytosol. UDPglucose 4-epimerase (EC 5.1.3.2), encoded by MUY_04183.
- D Xylose <-> D Xylulose in the cytosol. D-Xylose ketol-isomerase (EC 5.3.1.5), encoded by MUY_04193.
- D Xylulose <-> D Lyxose in the cytosol. D-Lyxose ketol-isomerase (EC 5.3.1.15), encoded by MUY_00487.
- D Glucarate -> H2O_H2O + 2 Dehydro 3 deoxy D glucarate in the cytosol. D-glucarate hydro-lyase (EC 4.2.1.40), encoded by MUY_00260.
- D Altronate -> H2O_H2O + 2 Dehydro 3 deoxy D gluconate in the cytosol. D-Altronate hydro-lyase (EC 4.2.1.7), encoded by MUY_03642.
- D Glucarate -> H2O_H2O + 5 Dehydro 4 deoxy D glucarate in the cytosol. D-Glucarate hydro-lyase (EC 4.2.1.40), encoded by MUY_00260.
- D Mannonate -> H2O_H2O + 2 Dehydro 3 deoxy D gluconate in the cytosol. D-mannonate hydro-lyase (EC 4.2.1.8), encoded by MUY_01420.
- 2 Deoxy D ribose 1 phosphate <-> 2 Deoxy D ribose 5 phosphate in the cytosol. 2-Deoxy-D-ribose 1-phosphate 1,5-phosphomutase (EC 5.4.2.7), encoded by MUY_02565.
- L alanine D glutamate <-> L alanine L glutamate in the cytosol. L-alanyl-gamma-glutamate epimerase (EC 5.1.1.-, 5.1.1.20), encoded by MUY_01464.
- UDP N acetyl D glucosamine <-> UDP N acetyl D galactosamine in the cytosol. UDP-N-acetyl-D-glucosamine 4-epimerase (EC 5.1.3.7), encoded by MUY_04183.
- D Arabinose <-> D Ribulose in the cytosol. D-Arabinose ketol-isomerase (EC 5.3.1.3), no gene assigned.
- D Mannose 6 phosphate <-> D Mannose 1 phosphate in the cytosol. D-Mannose 6-phosphate 1,6-phosphomutase (EC 5.4.2.8), encoded by MUY_01028.
- 3 mercaptopyruvate + Hydrogen cyanide_CHN -> Pyruvate_C3H3O3 + Thiocyanate_CNS + H+_H in the cytosol. 3_mercaptopyruvate:cyanide sulfurtransferase (EC 2.8.1.2), encoded by MUY_00316.
- D galactonate -> 2 dehydro 3 deoxy D galactonate + H2O_H2O in the cytosol. D_galactonate hydro_lyase (2_dehydro_3_deoxy_D_galactonate_forming) (EC 4.2.1.6), encoded by MUY_04216.
- 6 Deoxy L galactose <-> L fuculose in the cytosol. L fucose isomerase (EC 5.3.1.25), no gene assigned.
- L Rhamnose <-> L Rhamnulose in the cytosol. L rhamnose isomerase (EC 5.3.1.14), no gene assigned.
- (R,R) Tartaric acid -> H2O_H2O + Oxaloacetate_C4H2O5 in the cytosol. L tartrate dehydratase (EC 4.2.1.32), no gene assigned.